Ibuprofen
Mustela, Comparative Toxicogenomics Database, MeSH D007052

Ibuprofen results in decreased expression of protein:
- FOS (PMID 17897851)
